N-acetylglucosamine repressor (nagC, b0676, UniProt P0AF20)

Organism: Escherichia coli K-12 MG1655
Specific function: Acts as a repressor of the nagEBACD operon and acts both as an activator and a repressor for the transcription of the glmSU operon. Acts as a repressor of the nagEBACD operon and acts both as an activator and a repressor for the transcription of the glmSU operon.

Metabolites
N-Acetylglucosamine

References
PMID 9278503, PMID 16738553, PMID 8905232, PMID 2190615, PMID 7545108, PMID 2668691